fgt (ZFIN:ZDB-GENE-150701-11)
Organism: Danio rerio
Type: Gene Ontology causal activity model

Annotated activities:
- ZDB-GENE-150701-11 acts causally upstream of or within habituation [mutant phenotype: PMID 25754827]